# rarab, retinoic acid receptor, alpha b (Danio rerio)

Lipid-related gene in the LIPID MAPS Proteome Database (LMP012010). Gene ID 555364. UniProt Q7ZTI3.

Synonyms: rara2b; fj66e06; wu:fj66e06
Function: Receptor for retinoic acid. Retinoic acid receptors bind as heterodimers to their target response elements in response to their ligands, all-trans or 9-cis retinoic acid, and regulate gene expression in various biological processes. The rar/rxr heterodimers bind to the retinoic acid response elements (RARE) composed of tandem 5'-AGGTCA-3' sites known as DR1-DR5 (By similarity). Required for hindbrain development and, in lateral plate mesoderm, for specification of the pectoral fins.
Induction: Induced by retinoic acid.
Similarity: Belongs to the nuclear hormone receptor family. NR1 subfamily.
Similarity: Contains 1 nuclear receptor DNA-binding domain.
Subcellular Location: Nucleus {ECO:0000255 PROSITE- ProRule:PRU00407}.
Subunit: Heterodimer; with an rxr molecule. Binds DNA preferentially as a rar/rxr heterodimer.
Tissue Specificity: In the embryo, zygotic expression largely overlaps that of raraa, with high levels in hindbrain, lateral plate mesoderm (LPM) and tail bud, but in later stages rarab is expressed more broadly in the brain, pectoral fin bud and pharyngeal arches.
GO function: retinoic acid receptor activity (IEA); sequence-specific DNA binding (IEA); steroid hormone receptor activity (IEA); zinc ion binding (IEA)
GO process: pectoral fin development (IDA)
GO component: nucleus (IEA)
Domains: Nuclear hormone receptor, ligand-binding; Nuclear hormone receptor, ligand-binding, core; Retinoic acid receptor; Steroid hormone receptor; Zinc finger, NHR/GATA-type; Zinc finger, nuclear hormone receptor-type